# AGO1
Organism: Homo sapiens
Identifier: Q9UL18
Protein name: Protein argonaute-1

Regulation collected from pathway and interaction resources:
SOX4 (Transcription factor SOX-4) induces transcription of AGO1 [GEREDB, TRRUST, DoRothEA confidence D; PMID 19147588]
hsa-miR-107 targets the mRNA of AGO1 [miRTarBase, miRecords; PMID 23426184, 20042474]
hsa-let-7a targets the mRNA of AGO1 [miRTarBase; PMID 23426184]
hsa-let-7b-5p targets the mRNA of AGO1 [miRTarBase; PMID 23426184]
hsa-let-7c-5p targets the mRNA of AGO1 [miRTarBase; PMID 23426184]
hsa-let-7d targets the mRNA of AGO1 [miRTarBase; PMID 23426184]
hsa-let-7e-5p targets the mRNA of AGO1 [miRTarBase; PMID 23426184]
hsa-let-7f-5p targets the mRNA of AGO1 [miRTarBase; PMID 23426184]
hsa-let-7g targets the mRNA of AGO1 [miRTarBase; PMID 23426184]
hsa-let-7i targets the mRNA of AGO1 [miRTarBase; PMID 23426184]
hsa-miR-1-3p targets the mRNA of AGO1 [miRTarBase; PMID 23276603]
hsa-miR-103a-3p targets the mRNA of AGO1 [miRTarBase; PMID 23426184]
hsa-miR-153-5p targets the mRNA of AGO1 [miRTarBase; PMID 33414440]
hsa-miR-503 targets the mRNA of AGO1 [miRTarBase; PMID 19956200]
Binding partners, no direction known: AGO2 [DIP, HINT, HPRD, IntAct, Lit-BM-17, SPIKE; PMID 16756390, 15908945, 33961781, 35271311, 24086155, 24778252, 17932509]; DICER1 [HINT, HPRD, IntAct, SPIKE; PMID 12526743, 17932509, 19716330, 33961781, 17145710]; HSP90AB1 [HINT, IntAct; PMID 17932509, 33961781, 25036637]; MOV10 [HINT, InnateDB; PMID 17932509, 22791714]; PRNP [HINT, IntAct, Lit-BM-17, SPIKE; PMID 18482256, 22484317]; PRNP [HINT, IntAct, Lit-BM-17, SPIKE; PMID 18482256, 22484317]; TNRC6A [HINT, IntAct; PMID 19324964, 19383768, 19716330, 22484317, 28781232, 33961781, 35271311]; TNRC6B [DIP, HINT, IntAct, Lit-BM-17; PMID 17891150, 19383768, 24043833, 35271311, 19470757, 24778252]; TNRC6C [HINT, IntAct; PMID 19383768, 35271311]

Intercellular roles and location: intracellular